MNXR118859: reaction in the MetaNetX namespace

Reaction: D-glucuronate (MNXM1105765) = aldehydo-D-glucuronate (MNXM147428)
Mass and charge balanced.
Compounds:
- D-glucuronate (MNXM1105765; chebi:58720), C6H9O7, charge -1, SMILES O=C([O-])[C@H]1OC(O)[C@H](O)[C@@H](O)[C@@H]1O
- aldehydo-D-glucuronate (MNXM147428; chebi:142686), C6H9O7, charge -1, SMILES O=C[C@H](O)[C@@H](O)[C@H](O)[C@H](O)C(=O)[O-]

The same reaction in each source database:
- MetaCyc RXN-14693: D-glucopyranuronate <=> aldehydo-D-glucuronate
- Rhea 58672: D-glucuronate = aldehydo-D-glucuronate
